Reaction: 2-oxoglutaryl-CoA(5-) = (R)-2-hydroxyglutaryl-CoA
Not balanced or not checked.
Compounds:
- 2-oxoglutaryl-CoA(5-) (MNXM1370828; chebi:71349), C26H35N7O20P3S, charge -5, SMILES CC(C)(COP(=O)([O-])OP(=O)([O-])OC[C@H]1O[C@@H](N2C=NC3=C2N=CN=C3N)[C@H](O)[C@@H]1OP(=O)([O-])[O-])C(O)C(=O)NCCC(=O)NCCSC(=O)C(=O)CCC(=O)[O-]
- (R)-2-hydroxyglutaryl-CoA (MNXM3159; chebi:132946), C26H37N7O20P3S, charge -5, SMILES CC(C)(COP(=O)([O-])OP(=O)([O-])OC[C@H]1O[C@@H](N2C=NC3=C2N=CN=C3N)[C@H](O)[C@@H]1OP(=O)([O-])[O-])[C@@H](O)C(=O)NCCC(=O)NCCSC(=O)[C@H](O)CCC(=O)[O-]

The same reaction in each source database:
- ModelSEED: 2-Hydroxyglutaryl-CoA = 2 H+ + 2-oxoglutaryl-CoA

Names: RXN-13097.c

Source identifiers: ModelSEED rxn23382
MetaNetX MNXR176592
